Curated chemical-gene interactions, Comparative Toxicogenomics Database
Organism: Homo sapiens

The compound binds to protein:
- ESR1, ESR2 (PMID 12117614)

Compound: 7alpha-methyl-17alpha-ethynylestradiol (MeSH C475050)
